Pathway figure: Noncanonical Wnt5a signalling: a simplified view
Paper: Neural Differentiation of Human Adipose Tissue-Derived Stem Cells Involves Activation of the Wnt5a/JNK Signalling. Sujeong Jang, et al. Stem Cells Int. 2015;2015:178618. PMC4461786, F4
Text mining of the figure suggests these Homo sapiens genes: RYK, ROR2, WNT5A
Text mining of the figure suggests these Mus musculus genes: Ryk, Ror2, Wnt5a

Caption: Noncanonical Wnt5a signalling: a simplified view. Wnt5a ligand binds to one of the seven transmembrane receptors of the Fzd family and results in Wnt/Ca2+pathway or Wnt/JNK pathway activities. Previously, Wnt/Ca2+pathway was already studied for other groups [, ]. Here, we demonstrate that Wnt5a upregulates ERK and phosphor-JNK signalling and activates the neural differentiation of hADSCs.
